Dars2 (MGI:MGI:2442510)
GO-CAM causal activity model. Organism: Mus musculus.

Other statements:
- Dars2 (located in mitochondrion) [high throughput direct assay: PMID 18614015]